Hypochlorous Acid
Homo sapiens, Comparative Toxicogenomics Database, MeSH D006997

Hypochlorous Acid results in increased expression of mRNA:
- ALDH1A3, GCLM, HMOX1, MAFF, MAFG, NFE2L2, NQO1, TXNRD1 (PMID 18156441)

Hypochlorous Acid results in decreased activity of protein:
- G6PD, GSR, HK1, PRDX5 (PMID 36924976)
- ACHE (PMID 12414318)
- PON1 (PMID 14671042)

Hypochlorous Acid results in increased activity of protein:
- AMPD1, CAT, GPX1, LDHA, SOD1 (PMID 36924976)
- APEX1 (PMID 12231548)

Hypochlorous Acid results in increased expression of protein:
- APEX1, HSPA1A (PMID 12231548)

Hypochlorous Acid results in increased mutagenesis of gene:
- HPRT1 (PMID 19892774)

Hypochlorous Acid results in increased oxidation of protein:
- PON1 (PMID 15104111)

Interactions in context:
- Curcumin inhibits the reaction [Hypochlorous Acid results in decreased activity of ACHE protein] (PMID 36924976)
- [Hypochlorous Acid co-treated with Sodium Nitrite] results in decreased activity of ACHE protein (PMID 12414318)
- Curcumin inhibits the reaction [Hypochlorous Acid results in increased activity of AMPD1 protein] (PMID 36924976)
- Acetylcysteine inhibits the reaction [Hypochlorous Acid results in increased expression of APEX1 protein] (PMID 12231548)
- Hypochlorous Acid results in increased oxidation of [APOA1 protein binds to Lipids] (PMID 33861588)
- [Hypochlorous Acid results in increased oxidation of [APOA1 protein binds to Lipids]] which results in decreased activity of LCAT protein (PMID 33861588)
- Curcumin inhibits the reaction [Hypochlorous Acid results in increased activity of CAT protein] (PMID 36924976)
- Hypochlorous Acid results in increased phosphorylation of and results in increased activity of EGFR protein (PMID 18156441)
- Curcumin inhibits the reaction [Hypochlorous Acid results in decreased activity of G6PD protein] (PMID 36924976)
- Curcumin inhibits the reaction [Hypochlorous Acid results in increased activity of GPX1 protein] (PMID 36924976)
- Curcumin inhibits the reaction [Hypochlorous Acid results in decreased activity of GSR protein] (PMID 36924976)
- Curcumin inhibits the reaction [Hypochlorous Acid results in decreased activity of HK1 protein] (PMID 36924976)
- Acetylcysteine inhibits the reaction [Hypochlorous Acid results in increased expression of HMOX1 mRNA] (PMID 18156441)
- Acetylcysteine inhibits the reaction [Hypochlorous Acid results in increased expression of HSPA1A protein] (PMID 12231548)
- Curcumin inhibits the reaction [Hypochlorous Acid results in increased activity of LDHA protein] (PMID 36924976)
- Hypochlorous Acid results in increased phosphorylation of and results in increased activity of MAPK1 protein (PMID 18156441)
- Hypochlorous Acid results in increased phosphorylation of and results in increased activity of MAPK10 protein (PMID 18156441)
- Hypochlorous Acid results in increased phosphorylation of and results in increased activity of MAPK3 protein (PMID 18156441)
- Hypochlorous Acid results in increased phosphorylation of and results in increased activity of MAPK8 protein (PMID 18156441)
- Hypochlorous Acid results in increased phosphorylation of and results in increased activity of MAPK9 protein (PMID 18156441)
- [1,6-diaminohexane binds to TEMPO] inhibits the reaction [MPO protein results in increased chemical synthesis of Hypochlorous Acid] (PMID 34085520)
- 4-aminobenzhydrazide inhibits the reaction [MPO protein results in increased chemical synthesis of Hypochlorous Acid] (PMID 7772042)
- 4-amino-TEMPO inhibits the reaction [MPO protein results in increased chemical synthesis of Hypochlorous Acid] (PMID 34085520)
- [Cadaverine binds to TEMPO] inhibits the reaction [MPO protein results in increased chemical synthesis of Hypochlorous Acid] (PMID 34085520)
- Clozapine promotes the reaction [MPO protein results in increased abundance of Hypochlorous Acid] (PMID 35575633)
- Clozapine promotes the reaction [[MPO protein results in increased metabolism of chlorodimedone] which results in increased abundance of Hypochlorous Acid] (PMID 35575633)
- [ethylenediamine binds to TEMPO] inhibits the reaction [MPO protein results in increased chemical synthesis of Hypochlorous Acid] (PMID 34085520)
- Heparin inhibits the reaction [[1,6-diaminohexane binds to TEMPO] inhibits the reaction [MPO protein results in increased chemical synthesis of Hypochlorous Acid]] (PMID 34085520)
- Heparin inhibits the reaction [4-amino-TEMPO inhibits the reaction [MPO protein results in increased chemical synthesis of Hypochlorous Acid]] (PMID 34085520)
- Heparin inhibits the reaction [[Cadaverine binds to TEMPO] inhibits the reaction [MPO protein results in increased chemical synthesis of Hypochlorous Acid]] (PMID 34085520)
- Heparin inhibits the reaction [[Putrescine binds to TEMPO] inhibits the reaction [MPO protein results in increased chemical synthesis of Hypochlorous Acid]] (PMID 34085520)
- Heparin inhibits the reaction [[Spermine binds to TEMPO] inhibits the reaction [MPO protein results in increased chemical synthesis of Hypochlorous Acid]] (PMID 34085520)
- Heparin inhibits the reaction [[trimethylenediamine binds to TEMPO] inhibits the reaction [MPO protein results in increased chemical synthesis of Hypochlorous Acid]] (PMID 34085520)
- MitoTEMPO inhibits the reaction [MPO protein results in increased chemical synthesis of Hypochlorous Acid] (PMID 34085520)
- [MPO protein co-treated with Hypochlorous Acid] results in increased oxidation of and affects the activity of nimesulide metabolite (PMID 20939553)
- [[MPO protein co-treated with Hypochlorous Acid] results in increased oxidation of nimesulide metabolite] which results in increased chemical synthesis of nimesulide metabolite (PMID 20939553)
- MPO protein results in increased abundance of Hypochlorous Acid (PMID 35575633)
- MPO protein results in increased chemical synthesis of Hypochlorous Acid (PMID 34085520, 7772042)
- [MPO protein results in increased metabolism of chlorodimedone] which results in increased abundance of Hypochlorous Acid (PMID 35575633)
- [Putrescine binds to TEMPO] inhibits the reaction [MPO protein results in increased chemical synthesis of Hypochlorous Acid] (PMID 34085520)
- Quetiapine Fumarate inhibits the reaction [MPO protein results in increased abundance of Hypochlorous Acid] (PMID 35575633)
- Quetiapine Fumarate inhibits the reaction [[MPO protein results in increased metabolism of chlorodimedone] which results in increased abundance of Hypochlorous Acid] (PMID 35575633)
- [Spermine binds to TEMPO] inhibits the reaction [MPO protein results in increased chemical synthesis of Hypochlorous Acid] (PMID 34085520)
- TEMPOL-H inhibits the reaction [MPO protein results in increased chemical synthesis of Hypochlorous Acid] (PMID 34085520)
- [trimethylenediamine binds to TEMPO] inhibits the reaction [MPO protein results in increased chemical synthesis of Hypochlorous Acid] (PMID 34085520)
- Acetylcysteine inhibits the reaction [Hypochlorous Acid results in increased expression of NFE2L2 mRNA] (PMID 18156441)
- NFE2L2 protein affects the susceptibility to Hypochlorous Acid (PMID 18156441)
- Hypochlorous Acid promotes the reaction [Copper promotes the reaction [Ascorbic Acid results in decreased activity of PON1 protein]] (PMID 15104111)
- Curcumin inhibits the reaction [Hypochlorous Acid results in decreased activity of PRDX5 protein] (PMID 36924976)
- Curcumin inhibits the reaction [Hypochlorous Acid results in increased activity of SOD1 protein] (PMID 36924976)

Effects on cell and tissue processes:
- Curcumin inhibits the reaction [Hypochlorous Acid results in decreased cell redox homeostasis], in Erythrocytes (PMID 36924976)
- Hypochlorous Acid results in decreased cell redox homeostasis, in Erythrocytes (PMID 36924976)
- [Hypochlorous Acid results in increased oxidation of [APOA1 protein binds to Lipids]] which results in decreased cholesterol efflux, in RAW 264.7 Cells (PMID 33861588)
- Curcumin inhibits the reaction [Hypochlorous Acid results in increased hemoglobin catabolic process], in Erythrocytes (PMID 36924976)
- Hypochlorous Acid results in increased hemoglobin catabolic process, in Erythrocytes (PMID 36924976)
- Curcumin inhibits the reaction [Hypochlorous Acid results in increased negative regulation of hydrogen peroxide biosynthetic process], in Erythrocytes (PMID 36924976)
- Hypochlorous Acid results in increased negative regulation of hydrogen peroxide biosynthetic process, in Erythrocytes (PMID 36924976)
- [Dopamine co-treated with Hypochlorous Acid] results in increased positive regulation of cell death, in Cell Line, Tumor (PMID 27026709)
- Hypochlorous Acid results in increased positive regulation of cell death, in Cell Line, Tumor (PMID 27026709)
- Curcumin inhibits the reaction [Hypochlorous Acid results in increased positive regulation of protein oxidation], in Erythrocytes (PMID 36924976)
- Hypochlorous Acid results in increased positive regulation of protein oxidation, in Erythrocytes (PMID 36924976)
- MitoTEMPO inhibits the reaction [[MPO protein results in increased reactive nitrogen species metabolic process] which results in increased abundance of Hypochlorous Acid], in Cell-Free System (PMID 34085520)
